Spata2: innate immunity interactions
Curated in InnateDB. Organism: Mus musculus.

Complex of 291 interactors (physical association; G3bp1 rna, Mug1 rna, Sepsecs rna, Kif24 rna, Rtn3 rna, Tmem210 rna, Bpifb5 rna, Bcas1 rna, Mamld1 rna, 4933411K16Rik rna, Mfge8 rna, Tead3 rna, Cope rna, P4htm rna, Dnttip1 rna, Rab11fip2 rna, Dnajc10 rna, Src rna, Fbxo28 rna, Fstl4 rna, Mrpl15 rna, Zc3h10 rna, Mob3b rna, Mt4 rna, Bdkrb1 rna, Hmox1 rna, 6030452D12Rik rna, Ubr3 rna, Ikbke rna, Ctnna1 rna, Dcaf7 rna, Kndc1 rna, Camk1g rna, Dcaf5 rna, Hira rna, Ranbp2 rna, Kpnb1 rna, Mink1 rna, BC025446 rna, 1700019G17Rik rna, Ddx17 rna, Taar9 rna, Pgf rna, Mapk8ip2 rna, Rps2 rna, Slc25a4 rna, Chid1 rna, Slc25a1 rna, Pycrl rna, Tmprss3 rna, Gm6460 rna, Draxin rna, Tnxb rna, Fus rna, Rangap1 rna, Stk17b rna, Gtpbp6 rna, Fgfr4 rna, Miox rna, 2310061C15Rik rna, Tnrc6c rna, Nlrc5 rna, Epn1 rna, Dlst rna, Neu1 rna, Asb13 rna, Rere rna, Luc7l2 rna, Srsf1 rna, Ccnc rna, Ebf4 rna, Chd4 rna, Mknk2 rna, Hadh rna, Scarf2 rna, 2310036O22Rik rna, Acsf2 rna, Cxcr4 rna, Ddi2 rna, Mtch2 rna, Zfp692 rna, Ifngr2 rna, March6 rna, Rundc3a rna, Snhg3 rna, Kpna2 rna, Sox15 rna, BC005537 rna, Hdac10 rna, Pcsk7 rna, Npm3 rna, Pfkl rna, Gabarap rna, Serpina10 rna, Ddx51 rna, Sdk2 rna, Csnk1g2 rna, Pi4ka rna, Rnf115 rna, Sumo3 rna, Gnpat rna, Masp2 rna, Tbrg4 rna, Vamp2 rna, Sdf2l1 rna, Alg9 rna, Cth rna, Parvg rna, Tssk5 rna, Sh3rf1 rna, Zranb2 rna, Sec24c rna, Recql5 rna, Psmd6 rna, Parl rna, Rsl24d1 rna, Rnf5 rna, Mdn1 rna, Rab4b rna, Rexo1 rna, Thumpd3 rna, Atp13a2 rna, Pou2af1 rna, Timm23 rna, Chd3 rna, Tmbim6 rna, Ifrd2 rna, Srsf5 rna, Gnas rna, Smg5 rna, Hnrnpab rna, Mal rna, Pex19 rna, Srpr rna, Rnf4 rna, Olfr1163 rna, Traf2 rna, Bap1 rna, Aspa rna, Shisa5 rna, Acaca rna, Ddx50 rna, Olfr684 rna, Rbx1 rna, Coq6 rna, Dtnb rna, Eif4g1 rna, Morc2a rna, Opn5 rna, Anapc2 rna, Lrrc33 rna, Rabggtb rna, Pdia6 rna, Tcf3 rna, Glt8d1 rna, Wdr61 rna, Inhbb rna, Adnp2 rna, Ilf3 rna, Ubp1 rna, Ranbp3 rna, R3hdm1 rna, Mcm7 rna, Xrn2 rna, Hiat1 rna, Mcm4 rna, Pa2g4 rna, P2rx4 rna, Dand5 rna, Slc29a1 rna, Elovl1 rna, Ccna2 rna, Rbm38 rna, Dtymk rna, Appbp2 rna, ORF61 rna, Mef2d rna, Mkrn1 rna, Tkt rna, Ddx49 rna, Dgkz rna, Amy1 rna, Nat10 rna, Ankzf1 rna, Cabin1 rna, Ptp4a2 rna, Lactb2 rna, Pml rna, Imp3 rna, Polr2d rna, Bst2 rna, Emd rna, 2010204K13Rik rna, D4Wsu53e rna, Lrrc71 rna, Rcl1 rna, Arhgap23 rna, Ahcy rna, Bhlhe40 rna, Cyb5r1 rna, Bag3 rna, Ivns1abp rna, Lphn1 rna, Ak2 rna, Spcs3 rna, Tug1 rna, Nedd8 rna, B4galt1 rna, Pitpnm2 rna, 2410001C21Rik rna, Actc1 rna, Rasal1 rna, Rnf123 rna, TDPOZ1 rna, 1300001I01Rik rna, Xrcc6bp1 rna, Rer1 rna, Cyb5b rna, Pcnp rna, Stmn1 rna, Nup62 rna, Gna11 rna, Ncapd2 rna, Dpp7 rna, Vipas39 rna, Arfgap1 rna, Cd72 rna, Mll2 rna, Klhdc2 rna, Mll3 rna, Rmnd1 rna, 2810008D09Rik rna, Wdr77 rna, Slc35c2 rna, Tlk2 rna, Pdcd6 rna, Irf3 rna, Rgl2 rna, Rrnad1 rna, Clk1 rna, BC005624 rna, Zcchc17 rna, Fermt3 rna, Dync1li1 rna, Ing4 rna, Ace rna, Mettl22 rna, Tef rna, Dnaja3 rna, Pafah1b3 rna, Pdcd11 rna, Atp2a1 rna, Sall1 rna, Ctsa rna, Atg4d rna, Rbm6 rna, Slc25a12 rna, Psmb7 rna, Dctn2 rna, Ino80 rna, Chtop rna, Fbxl3 rna, Bmi1 rna, Csnk1d rna, Arl1 rna, Clcn4-2 rna, Tuba3a rna, Oxct1 rna, Trim25 rna, Tbc1d23 rna, Pnp rna, Mbtd1 rna, Trim11 rna, Akt3 rna, Kif1c rna, Prpsap1 rna, Smap2 rna, Larp1 rna, Olfr456 rna, Supt4h1 rna, Spata2 rna, Uhrf1bp1l rna, Sae1 rna). rna immunoprecipitation, B cell, spleen, PMID 23553835